Pathway figure: Establishment of an Arabidopsis callus system to study the interrelations of biosynthesis, degradation and accumulation of carotenoids
Paper: Establishment of an Arabidopsis callus system to study the interrelations of biosynthesis, degradation and accumulation of carotenoids. Patrick Schaub, et al. PLoS One. 2018;13(2):e0192158. PMC5796706, F1
Candidate Homo sapiens genes, from OCR of the figure and alias matching: JAG1, SLC26A4, ZIC1, CR2

Caption: Enzymes (in bold) and corresponding Arabidopsis mutant names (in italics) are given; carotenoids accumulating in WT tissues are underlined; boxes indicate colour code used for carotenoids in subsequent figures. GGPP, geranylgeranyl diphosphate; PSY, phytoene synthase; PDS, phytoene desaturase; Z-ISO, ζ-carotene isomerase; ZDS, ζ-carotene desaturase; CRTISO, carotenoid isomerase; eLCY, ε-cyclase; bLCY, β-cyclase; CYPA3, cytP450 hydroxylase 97A3; CYPC1, cytP450 hydroxylase 97C1; BCH1/2, β-carotene hydroxylase 1/2; NXS, neoxanthin synthase; NCED, 9-cis-epoxycarotenoid dioxygenase; CCD, carotenoid cleavage dioxygenase; D27, β-carotene isomerase; CrtI, bacterial carotene desaturase; AGs, apocarotenoid glucosides; NFZ, norflurazon.
